Activation of NFKB in ITME
Immune targets in the tumor microenvironment treated by radiotherapy. Omer M. Ozpiskin, et al. Theranostics. 2019;9(5):1215-1231. PMC6401500, F2

Activation of NF-κB in ITME. Radiation can induce NF-κB activation in both tumor and stromal cells including immune cells in ITME. The subunits RelA (p65), c-Rel, RelB, p105/p50, and p100/p52 can form active homo- or hetero- dimeric complex and activated by the canonical and non-canonical pathway , . Radiation-induced NF-κB is mainly via canonical pathway that is divided into two categories: IKK-dependent or IKK-independent. The IκB is degraded upon phosphorylation by IKK which relocates NF-κB dimer (p50/p65) to nucleus for transcription of radiation-target genes including RAAPs such as CD47, HER2, and PD-1/PD-L1. UV or hypoxia activates NF-κB via IKK-independent phosphorylation of IκB in which RelB/p52 is activated via metabolism of p100. On the other hand, radiation-induced DNA damage activates nuclear ATM that also enhances NF-κB via regulation of IKK activity , , . The reactive oxygen species (ROS) produced by radiation triggers the NF-κB signaling in cytoplasm by IKK complex phosphorylation , while inhibits NF-κB signaling via oxidation of IKKɣ in cytoplasm or oxidation of p50 in nucleus. The canonical pathway impacts various biological processes, including immune response, inflammation, and cell growth and survival. The non-canonical pathway regulates important biological functions, including lymphoid organogenesis, B-cell maturation and DC activation.

Automatic matches of the figure's words to Homo sapiens gene names (unchecked): CD40, TRAF6, TRADD, TRAF3, TRAF2, RELB, ATM, SSB
Automatic matches of the figure's words to Mus musculus gene names (unchecked): Cd40, Traf6, Tradd, Rip, Traf3, Traf2, Relb, Atm, Ssb
